SUMOylation in the regulation of the Golgi apparatus, endosomes, and lysosomes
Organelle regulation of SUMOylation: regulatory mechanisms and therapeutic application. Menglin Gao, et al. J Adv Res. 2026 Apr;82(NA). PMC13001066, F4

The role of SUMOylation in the regulation of the Golgi apparatus, endosomes, and lysosomes. SUMOylation regulates the functions of the Golgi apparatus, endosomes, and lysosomes via multi-level molecular mechanisms. In the Golgi transport system, SUMOylation modifies key proteins such as SORTILIN, P155, and CTF, thereby precisely regulating the localization and transport efficiency of critical membrane proteins like VEGFR2 and GLUT1/4, which influences cellular material transport and signal transduction. Regarding the regulation of endosomal sorting, SUMOylation dynamically modulates the SUMOylation status of substrates such as HNRNPA1 through enzymes like SENP1/6, affecting their sorting and subcellular localization within the endosomal sorting system. In the lysosomal degradation pathway, SUMOylation not only affects degradation efficiency by regulating the oligomerization state and interactions of proteins such as α-SYN, IL-1R1, and TOLLIP but also influences lysosome-related degradation processes by modulating the SUMOylation state of key factors such as RAB7

Possible Homo sapiens genes, matched automatically to the figure's text: SUMO1, TOLLIP, HNRNPA1, SUMO2, SENP1, SENP6, SUMO3
